Compound: N-Phospholombricine
KEGG compound C14178
Also called: N-Phospho-L-lombricine

Properties:
  Formula: C6H16N4O9P2
  Exact mass: 350.0393
  Mol weight: 350.16

Reactions:
  ATP + Lombricine <=> ADP + N-Phospholombricine (R06976, EC 2.7.3.5)

Cross-references:
  CAS: 25540-15-2
  PubChem: 7846990
  ChEBI: 18039
  NIKKAJI: J2.788.173D
